Reaction: L-Alanyl-L-tyrosine <-> L-Alanyl-D-tyrosine (SABIO-RK)
MetaNetX Reaction: MNXR131000

Thermotoga maritima: Acting on amino acids and derivatives (EC 5.1.1), TM_0006 (Q9WXM1). Source: Discovery of a dipeptide epimerase enzymatic function guided by homology modeling and virtual screening (PMID 19000819).
  L-Alanyl-L-tyrosine => L-Alanyl-D-tyrosine; rate law Michaelis-Menten; recombinant; pH 7.5, 28 °C; kcat/Km(L-Alanyl-L-tyrosine) 9100 ± 780 M^-1 s^-1, kcat 6.5 ± 0.31 s^-1, Km(L-Alanyl-L-tyrosine) 0.00071 ± 8e-05 M